MIBiG BGC0003102: LANII-687

Organism:  Lactobacillus   iners LEAF 2053A-b (NCBI taxon 879301)
Biosynthetic class: ribosomal, RiPP (RiPP type Lanthipeptide)
Locus: AEKH01000001.1, positions 185375-208298. Evidence linking the locus to the compound: Correlation of genomic and metabolomic data [doi:10.1002/bip.22326]; Heterologous expression [doi:10.1002/bip.22326]
Annotation: completeness complete, quality low, entry retired (Invalid locus coordinates; link to compound unclear).

Compounds
- LANII-687: bioactivity: antibacterial at 0.16 micromolar; structure evidence: NMR [doi:10.1038/s41564-023-01524-6]; MS/MS [doi:10.1038/s41564-023-01524-6]

References: doi:10.1002/bip.22326, doi:10.1038/s41564-023-01524-6